Organism: Homo sapiens

Regulation collected from pathway and interaction resources:
- DYRK1B (Dual specificity tyrosine-phosphorylation-regulated kinase 1B) acts on [this gene product] [HPRD, Lit-BM-17, PhosphoPoint, SPIKE; PMID 11980910, 16189514]
- Signalling regulators without a cited paper, each activates [this gene product]: CAMKK1, DYRK2, STK17A [Wang]
- Binding partners, no direction known: DVL2 [HPRD, SPIKE; PMID 16189514, 16713569]; FXR2 [HPRD, IntAct, SPIKE; PMID 16189514, 20211142, 25416956, 31515488, 16713569]; GORASP2 [HPRD, HuRI, IntAct, SPIKE; PMID 16189514, 29892012, 31515488, 32296183, 16713569]; HNF1A [HINT, HPRD, IntAct, Lit-BM-17, SPIKE; PMID 17353931, 9092652, 21988832, 21047120, 17145710]; LNX1 [HPRD, HuRI, IntAct, SPIKE; PMID 16189514, 25416956, 32296183, 16713569]; NIF3L1 [HPRD, SPIKE; PMID 16189514, 16713569]; NTAQ1 [HPRD, HuRI, IntAct, SPIKE; PMID 16189514, 32296183, 17145710]; NUDT18 [HPRD, SPIKE; PMID 16189514, 17145710]; [this gene product] [HINT, HPRD, HuRI, InnateDB, IntAct; PMID 11461190, 21047120, 16189514, 20211142, 21516116, 25416956, 32296183]

Intercellular roles and location: intracellular

Target: PCBD1
Identifier: P61457
Protein name: Pterin-4-alpha-carbinolamine dehydratase